References for The Pseudomonas phage phiKMV (PpKMV holin) Family (TC 1.E.61)

Briers, Y., L.M. Peeters, G. Volckaert, and R. Lavigne. (2011). The lysis cassette of bacteriophage ϕKMV encodes a signal-arrest-release endolysin and a pinholin. Bacteriophage 1: 25-30.
Rathor, N., C.K. Thakur, B.K. Das, and R. Chaudhry. (2022). An insight into the therapeutic potential of a novel lytic Pseudomonas phage isolated from the river Ganga. J Appl Microbiol. [Epub: Ahead of Print]